Bacteriochlorophyll biosynthesis (light-independent) in Rhodopseudomonas palustris (strain HaA2)

Class: Porphyrin-containing compound metabolism

Member: Aerobic magnesium-protoporphyrin IX monomethyl ester [oxidative] cyclase, gene acsF (RPB_3971), UniProt Q2ISZ6, EC 1.14.13.81
  Mg-protoporphyrin IX 13-monomethyl ester + 3 NADPH + 3 O2 + 2 H(+) = 3,8-divinyl protochlorophyllide a + 3 NADP(+) + 5 H2O [RHEA:33235]
  Cofactors: Fe cation
  Function: Catalyzes the formation of the isocyclic ring in chlorophyll biosynthesis. Mediates the cyclase reaction, which results in the formation of divinylprotochlorophyllide (Pchlide) characteristic of all chlorophylls from magnesium-protoporphyrin IX 13-monomethyl ester (MgPMME).
  Evidence for the pathway: by sequence model
Member: Light-independent protochlorophyllide reductase subunit B, gene bchB (RPB_3980), UniProt Q2ISY7, EC 1.3.7.7
  chlorophyllide a + oxidized 2[4Fe-4S]-[ferredoxin] + 2 ADP + 2 phosphate = protochlorophyllide a + reduced 2[4Fe-4S]-[ferredoxin] + 2 ATP + 2 H2O [RHEA:28202]
  Cofactors: [4Fe-4S] cluster
  Evidence for the pathway: by sequence model
Member: Light-independent protochlorophyllide reductase iron-sulfur ATP-binding protein, gene bchL (RPB_3978), UniProt Q2ISY9, EC 1.3.7.7
  chlorophyllide a + oxidized 2[4Fe-4S]-[ferredoxin] + 2 ADP + 2 phosphate = protochlorophyllide a + reduced 2[4Fe-4S]-[ferredoxin] + 2 ATP + 2 H2O [RHEA:28202]
  Cofactors: [4Fe-4S] cluster
  Evidence for the pathway: by sequence model
Member: Light-independent protochlorophyllide reductase subunit N, gene bchN (RPB_3981), UniProt Q2ISY6, EC 1.3.7.7
  chlorophyllide a + oxidized 2[4Fe-4S]-[ferredoxin] + 2 ADP + 2 phosphate = protochlorophyllide a + reduced 2[4Fe-4S]-[ferredoxin] + 2 ATP + 2 H2O [RHEA:28202]
  Cofactors: [4Fe-4S] cluster
  Function: Component of the dark-operative protochlorophyllide reductase (DPOR) that uses Mg-ATP and reduced ferredoxin to reduce ring D of protochlorophyllide (Pchlide) to form chlorophyllide a (Chlide). This reaction is light-independent. The NB-protein (BchN-BchB) is the catalytic component of the complex.
  Evidence for the pathway: by sequence model
